lpd-3, Protein LPD-3 (Caenorhabditis elegans)
=============================================

Lipid-related gene in the LIPID MAPS Proteome Database (LMP008086). Gene ID 171926. UniProt Q9N3R9.

Synonyms: CELE_Y47G6A.23
GO process: lipid storage (IMP)
Domains: Fragile_site-assoc_C